# R.g.-Keto I <=> R.g.-Keto III
KEGG reaction R07847

Equation:
R.g.-Keto I <=> R.g.-Keto III

Compounds:
  R.g.-Keto I (C16277, C41H58O2)
  R.g.-Keto III (C16278, C42H60O4)

Substrate-product pairs:
  R.g.-Keto I / R.g.-Keto III (RC01962)

Pathways:
  Carotenoid biosynthesis (map00906)

Comment:
  multi-step reaction
  incomplete reaction
